Category: Endoplasmic reticulum;Golgi apparatus
Organism: Homo sapiens
Source: HPA subcellular, additional location

Members (3):
MARCHF1, PCDHA1, PRKCD